Glycerophospholipid metabolism in an organism that the file does not name
Subsystem of Published model iPP668, a genome-scale metabolic model of an organism that the file does not name. It holds 6 reactions.
The model file names no subsystems; reactions are grouped by the subsystem or pathway that their identifiers have in BiGG, VMH, KEGG or MetaCyc, so a group may be only a fragment of its pathway.

1. Ethanolamine kinase, EC 2.7.1.82
   atp + etha → adp + ethamp + h  (cytoplasm)

2. Phosphoethanolamine cytidyltransferase, EC 2.7.7.14
   ctp + ethamp + h → cdpea + ppi  (cytoplasm)

3. Glycerol 3 phosphate dehydrogenase  NAD, EC 1.1.1.8, 1.1.1.94
   dhap + h + nadh → glyc3p + nad  (cytoplasm)

4. Glycerophosphodiester phosphodiesterase (Glycerophosphocholine), EC 3.1.4.2, 3.1.4.46
   g3pc + h2o → chol + glyc3p + h  (cytoplasm)

5. Choline kinase, EC 2.7.1.32
   atp + chol → adp + cholp + h  (cytoplasm)

6. Choline phosphate cytididyltransferase, EC 2.7.7.15
   cholp + ctp + h → cdpchol + ppi  (cytoplasm)